A compound

Properties
* Formula: C5H8NO4R

Reactions
* L-2-Aminoadipate + this compound + ATP <=> LysW-gamma-L-alpha-aminoadipate + ADP + Orthophosphate (R09775, EC 6.3.2.43)
* LysW-gamma-L-lysine + H2O <=> L-Lysine + this compound (R09779, EC 3.5.1.130)
* L-Glutamate + this compound + ATP <=> LysW-L-glutamate + ADP + Orthophosphate (R10929, EC 6.3.2.60, 6.3.2.-)
* LysW-L-ornithine + H2O <=> L-Ornithine + this compound (R10933, EC 3.5.1.132)

Name of this compound: alpha-Aminoadipate carrier protein LysW
KEGG compound C19885
Also called: [LysW]; [Lysine-biosynthesis-protein LysW]-C-terminal-L-glutamate

Cross-references
* PubChem: 135626351
